TCA cycle (ubiquinol-3)

Organism: Pseudomonas aeruginosa PAO1
Source: PAMDB

Reactions of these enzymes among the pathway's metabolites:
1. Succinyl-CoA + Adenosine diphosphate + Phosphate + ADP => Adenosine triphosphate + Coenzyme A + Succinic acid; enzyme: Succinyl-CoA ligase [ADP-forming] subunit beta (sucC)

Proteins:
3-isopropylmalate dehydratase large subunit (leuC, PA3121); Isocitrate dehydrogenase [NADP] (icd, PA2623); Succinyl-CoA ligase [ADP-forming] subunit beta (sucC, PA1588)

Metabolites:
L-Malic acid; Adenosine diphosphate; Coenzyme A; Phosphate; NADH; D-threo-Isocitric acid; Carbon dioxide; Oxoglutaric acid; Water; NADP; NADPH; Oxalacetic acid; Hydroquinone; Succinic acid; Quinone; Hydrogen Ion; Adenosine triphosphate; cis-Aconitic acid; Citric acid; NAD; Succinyl-CoA; Fumaric acid; Acetyl-CoA